# N-(Tetradecanoyl)-sphing-4-enine
KEGG compound C13916

Properties
- Formula: C32H63NO3
- Exact mass: 509.4808
- Mol weight: 509.85

Classification
- Lipids > SP  Sphingolipids > SP02 Ceramides > SP0201 N-acylsphingosines (ceramides)

Cross-references
- PubChem: 854160
- ChEBI: 34863 72957
- LIPIDMAPS: LMSP02010001
- NIKKAJI: J2.787.107K
